MNXR199955: reaction in the MetaNetX namespace

Reaction: NADH (MNXM10) + 2 H(+) (MNXM1) + 3-amino-5-hydroxybenzoate (MNXM6786) + O2 (MNXM735438) = CO2 (MNXM13) + 5-aminobenzene-1,3-diol (MNXM1559847) + NAD(+) (MNXM8) + H2O (WATER)
Mass and charge balanced.
Compounds:
- NADH (MNXM10; chebi:57945), C21H27N7O14P2, charge -2, SMILES NC(=O)C1=CN([C@@H]2O[C@H](COP(=O)([O-])OP(=O)([O-])OC[C@H]3O[C@@H](N4C=NC5=C4N=CN=C5N)[C@H](O)[C@@H]3O)[C@@H](O)[C@H]2O)C=CC1
- H(+) (MNXM1; mnx:PROTON), H, charge 1, SMILES [H+]
- 3-amino-5-hydroxybenzoate (MNXM6786; chebi:71959), C7H6NO3, charge -1, SMILES NC1=CC(O)=CC(C(=O)[O-])=C1
- O2 (MNXM735438; chebi:15379), O2, charge 0, SMILES O=O
- CO2 (MNXM13; chebi:16526), CO2, charge 0, SMILES O=C=O
- 5-aminobenzene-1,3-diol (MNXM1559847; metacycM:CPD-25901), C6H7NO2, charge 0, SMILES NC1=CC(O)=CC(O)=C1
- NAD(+) (MNXM8; chebi:57540), C21H26N7O14P2, charge -1, SMILES NC(=O)C1=CC=C[N+]([C@@H]2O[C@H](COP(=O)([O-])OP(=O)([O-])OC[C@H]3O[C@@H](N4C=NC5=C4N=CN=C5N)[C@H](O)[C@@H]3O)[C@@H](O)[C@H]2O)=C1
- H2O (WATER; mnx:WATER), H2O, charge 0, SMILES [H]O[H]
EC numbers: 1.14.13

The same reaction in each source database:
- MetaCyc RXN-23298: 3-amino-5-hydroxybenzoate + dioxygen + NADH + 2 H+ => 5-aminobenzene-1,3-diol + CO2 + H2O + NAD+
